Caption: A) Homocysteine catabolism to pyruvate and vitamin B6 (pyridoxine)-transaminase. B) Pathway for the synthesis of serotonin from tryptophan and pyridoxine as a coenzyme.
Paper: Levels of circulating homocysteine, vitamin B6, vitamin B12, and folate in different types of open-angle glaucoma. Burak Turgut, et al. Clin Interv Aging. 2010;5:133-139. PMC2861848, F5
Pathway figure: A) Homocysteine catabolism to pyruvate and vitamin B6 (pyridoxine)-transaminase
